Pathway figure: GGPP biosynthesis pathway
Paper: Inhibition of Geranylgeranyl Diphosphate Synthase by Bisphosphonates: A Crystallographic and Computational Investigation. Cammy K.-M. Chen, et al. J Med Chem. ;51(18):5594-5607. PMC2552397, F1
Automatic matches of the figure's words to Homo sapiens gene names (unchecked): RHOG, RAC1, RAC2, LRPAP1, RHOD, RAC3

Caption: GGPP biosynthesis pathway. GGPP is formed by condensation of FPP and IPP by the enzyme GGPPS. The GGPPS product can then be used prenylate cell signaling proteins such as Ras, Rac, and Rap and is also the precursor of many other isoprenoids.
